MNXR173903: LCHAD

Reaction: NADH + 3-KETOACYL-COA = a 4-saturated-(3S)-3-hydroxyacyl-CoA + NAD(+)
Not balanced or not checked.
Compounds:
- NADH (MNXM10; chebi:57945), C21H27N7O14P2, charge -2, SMILES NC(=O)C1=CN([C@@H]2O[C@H](COP(=O)([O-])OP(=O)([O-])OC[C@H]3O[C@@H](N4C=NC5=C4N=CN=C5N)[C@H](O)[C@@H]3O)[C@@H](O)[C@H]2O)C=CC1
- 3-KETOACYL-COA (MNXM484281; seedM:cpd22026), C25H35N7O18P3S*, charge -4, SMILES [*]CC(=O)CC(=O)SCCNC(=O)CCNC(=O)[C@H](O)C(C)(C)COP(=O)([O-])OP(=O)([O-])OC[C@H]1O[C@@H](N2C=NC3=C(N)N=CN=C32)[C@H](O)[C@@H]1OP(=O)([O-])[O-]
- a 4-saturated-(3S)-3-hydroxyacyl-CoA (MNXM729188; chebi:137480), C25H37N7O18P3S*, charge -4, SMILES [*]C[C@H](O)CC(=O)SCCNC(=O)CCNC(=O)[C@H](O)C(C)(C)COP(=O)([O-])OP(=O)([O-])OC[C@H]1O[C@@H](N2C=NC3=C2N=CN=C3N)[C@H](O)[C@@H]1OP(=O)([O-])[O-]
- NAD(+) (MNXM8; chebi:57540), C21H26N7O14P2, charge -1, SMILES NC(=O)C1=CC=C[N+]([C@@H]2O[C@H](COP(=O)([O-])OP(=O)([O-])OC[C@H]3O[C@@H](N4C=NC5=C4N=CN=C5N)[C@H](O)[C@@H]3O)[C@@H](O)[C@H]2O)=C1
EC numbers: 1.1.1.211 (long-chain-3-hydroxyacyl-CoA dehydrogenase); 1.1.1.35 (3-hydroxyacyl-CoA dehydrogenase)

The same reaction in each source database:
- ModelSEED rxn16867 (LCHAD; (S)-3-hydroxyacyl-CoA:NAD+ oxidoreductase; 1-specific DPN-linked beta-hydroxybutyric dehydrogenase; 1.1.1.211-RXN.c; 3-L-hydroxyacyl-CoA dehydrogenase; 3-hydroxyacetyl-coenzyme A dehydrogenase; 3-hydroxyacyl coenzyme A dehydrogenase; 3-hydroxyacyl-CoA dehydrogenase; 3-hydroxybutyryl-CoA dehydrogenase; 3-hydroxyisobutyryl-CoA dehydrogenase; 3-keto reductase; 3beta-hydroxyacyl coenzyme A dehydrogenase; L-3-hydroxyacyl CoA dehydrogenase; L-3-hydroxyacyl coenzyme A dehydrogenase; beta-hydroxy acid dehydrogenase; beta-hydroxyacyl CoA dehydrogenase; beta-hydroxyacyl dehydrogenase; beta-hydroxyacyl-CoA dehydrogenase; beta-hydroxyacyl-coenzyme A synthetase; beta-hydroxyacylcoenzyme A dehydrogenase; beta-hydroxybutyrylcoenzyme A dehydrogenase; beta-keto-reductase; beta-ketoacyl-CoA reductase; long-chain 3-hydroxyacyl coenzyme A dehydrogenase; long-chain-(S)-3-hydroxyacyl-CoA:NAD+ oxidoreductase; long-chain-3-hydroxyacyl-CoA dehydrogenase): NAD + L-3-HYDROXYACYL-COA = NADH + H+ + 3-KETOACYL-COA
- ModelSEED rxn20473 (L-3-hydroxyacyl coenzyme A dehydrogenase; (S)-3-hydroxyacyl-CoA:NAD+ oxidoreductase; 1-specific DPN-linked beta-hydroxybutyric dehydrogenase; 3-L-hydroxyacyl-CoA dehydrogenase; 3-hydroxyacetyl-coenzyme A dehydrogenase; 3-hydroxyacyl coenzyme A dehydrogenase; 3-hydroxyacyl-CoA dehydrogenase; 3-hydroxybutyryl-CoA dehydrogenase; 3-hydroxyisobutyryl-CoA dehydrogenase; 3-keto reductase; 3beta-hydroxyacyl coenzyme A dehydrogenase; L-3-hydroxyacyl CoA dehydrogenase; LCHAD; OHACYL-COA-DEHYDROG-RXN.x; beta-hydroxy acid dehydrogenase; beta-hydroxyacyl CoA dehydrogenase; beta-hydroxyacyl dehydrogenase; beta-hydroxyacyl-CoA dehydrogenase; beta-hydroxyacyl-coenzyme A synthetase; beta-hydroxyacylcoenzyme A dehydrogenase; beta-hydroxybutyrylcoenzyme A dehydrogenase; beta-keto-reductase; beta-ketoacyl-CoA reductase; long-chain 3-hydroxyacyl coenzyme A dehydrogenase; long-chain-(S)-3-hydroxyacyl-CoA:NAD+ oxidoreductase; long-chain-3-hydroxyacyl-CoA dehydrogenase): NAD + L-3-HYDROXYACYL-COA = NADH + H+ + 3-KETOACYL-COA
- ModelSEED rxn27454 (3-hydroxyacyl-CoA dehydrogenase; (S)-3-hydroxyacyl-CoA:NAD+ oxidoreductase; 1-specific DPN-linked beta-hydroxybutyric dehydrogenase; 3-L-hydroxyacyl-CoA dehydrogenase; 3-hydroxyacetyl-coenzyme A dehydrogenase; 3-hydroxyacyl coenzyme A dehydrogenase; 3-hydroxybutyryl-CoA dehydrogenase; 3-hydroxyisobutyryl-CoA dehydrogenase; 3-keto reductase; 3beta-hydroxyacyl coenzyme A dehydrogenase; L-3-hydroxyacyl CoA dehydrogenase; L-3-hydroxyacyl coenzyme A dehydrogenase; LCHAD; OHACYL-COA-DEHYDROG-RXN.m; beta-hydroxy acid dehydrogenase; beta-hydroxyacyl CoA dehydrogenase; beta-hydroxyacyl dehydrogenase; beta-hydroxyacyl-CoA dehydrogenase; beta-hydroxyacyl-coenzyme A synthetase; beta-hydroxyacylcoenzyme A dehydrogenase; beta-hydroxybutyrylcoenzyme A dehydrogenase; beta-keto-reductase; beta-ketoacyl-CoA reductase; long-chain 3-hydroxyacyl coenzyme A dehydrogenase; long-chain-(S)-3-hydroxyacyl-CoA:NAD+ oxidoreductase; long-chain-3-hydroxyacyl-CoA dehydrogenase): NAD + L-3-HYDROXYACYL-COA = NADH + H+ + 3-KETOACYL-COA
